MTHFD1L: innate immunity interactions
Curated in InnateDB. Organism: Homo sapiens.

ADRB2 physically associates with MTHFD1L (physical association). coimmunoprecipitation, epithelial cell, embryonic kidney cell line, PMID 23798571